Kyasanur Forest disease
KEGG disease H01322
Category: Viral infectious disease

Kyasanur Forest disease is a viral hemorrhagic fever caused by Kyasanur Forest disease virus (KFDV), a flavivirus in the Flaviviridae family of +ssRNA viruses, and transmitted by Ixodoidea ticks. KFDV was first isolated 1957 in India.

[Pathogens]
Kyasanur forest disease virus

[Parent group]
Arthropod-borne viral fever

[Classification]
Human diseases in ICD-11 classification > 01 Certain infectious or parasitic diseases > Certain arthropod-borne viral fevers > 1D4B  Kyasanur Forest disease
Genome-based classification of infectious diseases > Viral infections > Infections caused by +ssRNA viruses

[Cross-references]
ICD-11: 1D4B
ICD-10: A98.2
MeSH: D007733

[References]
Holbrook MR. Kyasanur forest disease. Antiviral Res 96:353-62 (2012) doi:10.1016/j.antiviral.2012.10.005
